Schematic model of Akt and ERK activation and hypertrophy through miR-200b/c and FOG2 pathway in response to TGFB in the pathogenesis of diabetic nephropathy
FOG2 Protein Down-regulation by Transforming Growth Factor-β1-induced MicroRNA-200b/c Leads to Akt Kinase Activation and Glomerular Mesangial Hypertrophy Related to Diabetic Nephropathy. Jung Tak Park, et al. J Biol Chem. 2013 Aug 2;288(31):22469-22480. PMC3829336, F11

Schematic model of Akt and ERK activation and hypertrophy through miR-200b/c and FOG2 pathway in response to TGF-β in the pathogenesis of diabetic nephropathy. TGF-β induced by diabetic conditions up-regulates miR-200b/c which targets FOG2, ensuing a down-regulation of FOG2. The decrease in FOG2 increases PI3K and Akt activation, leading to MMC hypertrophy. In addition, increased PI3K by FOG2 down-regulation also activates ERK, which can play a role in fibrosis and other mechanisms related to diabetic nephropathy.

Possible Homo sapiens genes, matched automatically to the figure's text: MIR200B, MIR200C, ZFPM2, PIK3CA, PIK3CB, PIK3CD, PIK3CG, PIK3R3, PIK3R4, PIK3R5, PIK3R6, PIK3R1, PIK3R2, AKT1, AKT2, AKT3, MAPK3, EPHB2, MAPK1, COL6A1, COL6A2, COL6A3, COL6A5, COL6A6, COL7A1, COL8A1, COL8A2, COL9A1, COL9A2, COL9A3, COL10A1, COL11A1, COL11A2, COL12A1, COL13A1, COL14A1, COL15A1, COL16A1, COL17A1, COL18A1, COL19A1, COL20A1, COL21A1, COL22A1, COL23A1, COL24A1, COL25A1, COL26A1, COL27A1, COL28A1, COL1A1, COL1A2, COL4A1, COL4A2, COL4A3, COL4A4, COL4A5, COL4A6, COL5A1, COL5A2, COL5A3
